Transcription factor: SUPT20H (SPT20 homolog, SAGA complex component)
Species: Homo sapiens
Database: OmniPath curated transcription factor targets

Targets, with the resources that list them (8):
- MTRNR2L1 (MT-RNR2 like 1 (pseudogene)): ENCODE-proximal
- PDE4DIP (phosphodiesterase 4D interacting protein): ENCODE-proximal
- FANK1 (fibronectin type III and ankyrin repeat domains 1): ENCODE-proximal
- ZNF718 (zinc finger protein 718): ENCODE-proximal
- ZNF595 (zinc finger protein 595): ENCODE-proximal
- SEC22B (SEC22 homolog B, vesicle trafficking protein): ENCODE-proximal
- ANKRD30BL (ankyrin repeat domain 30B like): ENCODE-proximal
- DHX32 (DEAH-box helicase 32 (putative)): ENCODE-proximal
